MNXR175084: xenobiotic-transporting ATPase

Reaction: 8,8a-Deoxyoleandolide [side 1] + H(+) [side 2] + ADP [side 2] + phosphate [side 2] = 8,8a-Deoxyoleandolide [side 2] + ATP [side 2] + H2O [side 2]
Mass and charge balanced. Transport between compartments.
EC numbers: 3.6.3.44 (Transferred entry: 7.6.2.2)

The same reaction in each source database:
- ModelSEED rxn18781 (xenobiotic-transporting ATPase; 3.6.3.44-RXN.ce.metaexp.CPD-13946_CPD-13946; ATP phosphohydrolase (steroid-exporting); ATP phosphohydrolase (xenobiotic-exporting); MDR protein; P-glycoprotein; PDR protein; multidrug-resistance protein; pleiotropic-drug-resistance protein; steroid-transporting ATPase): H2O [inside] + ATP [inside] + 8,8a-Deoxyoleandolide [inside] = ADP [inside] + Phosphate [inside] + H+ [inside] + 8,8a-Deoxyoleandolide [outside]
